Organism: Homo sapiens
EC: 3.6.4.12
Specific function: Acts as component of the MCM2-7 complex (MCM complex) which is the putative replicative helicase essential for 'once per cell cycle' DNA replication initiation and elongation in eukaryotic cells. The active ATPase sites in the MCM2-7 ring are formed through the interaction surfaces of two neighboring subunits such that a critical structure of a conserved arginine finger motif is provided in trans relative to the ATP-binding site of the Walker A box of the adjacent subunit. The six ATPase active sites, however, are likely to contribute differentially to the complex helicase activity. Required for DNA replication and cell proliferation.

## Associated metabolites
Adenosine triphosphate; Water; ADP; Phosphate

## Pathways
Cell cycle (map04110); DNA replication (map03030)

## Gene Ontology
Biological process: S phase of mitotic cell cycle; cell cycle checkpoint; M/G1 transition of mitotic cell cycle; DNA replication initiation; DNA strand elongation involved in DNA replication; G1/S transition of mitotic cell cycle
Cellular component: centrosome; alpha DNA polymerase:primase complex; nucleoplasm; MCM complex; perinuclear region of cytoplasm
Molecular function: helicase activity; DNA binding; ATP binding

Protein: DNA replication licensing factor MCM3 (gene MCM3, UniProt P25205, HMDBP11817, locus 6p12); also called DNA polymerase alpha holoenzyme-associated protein P1, P1-MCM3, RLF subunit beta, p102